Cntn4
Organism: Mus musculus
Protein name: Contactin-4

Receptors in cell-cell communication lists:
Ptprg (Receptor-type tyrosine-protein phosphatase gamma): listed by Baccin 2020, Cain 2020, ConnectomeDB2025, LIANA mouse consensus, Skelly 2018; secreted ligand; curators' verdict: not expressed; PMID 20133774
Aplp1 (Amyloid beta precursor like protein 1): listed by LIANA mouse consensus
App (Amyloid-beta precursor protein): listed by ConnectomeDB2025; PMID 25959733